Target: ATP6V0A4
Organism: Homo sapiens
Identifier: Q9HBG4
Protein name: V-type proton ATPase 116 kDa subunit a 4

Regulation collected from pathway and interaction resources:
- FOXP3 (Forkhead box protein P3) regulates transcription of ATP6V0A4 [HTRIdb; PMID 20554955]
- Binding partners, no direction known: PFKM [HPRD, LMPID; PMID 12649290]

Intercellular roles and location: intracellular, plasma membrane, receptor, transmembrane